RHEA:31783: adenosine tuberculosinyltransferase

Enzyme classification: EC 2.5.1.153, adenosine tuberculosinyltransferase
Equation: tuberculosinyl diphosphate + H2O = tuberculosinol + diphosphate
Left side:
- tuberculosinyl diphosphate [tuberculosinyl diphosphate(3−)]: CHEBI:58822; formula C20H33O7P2, charge -3; SMILES C/C(=C\COP(=O)([O-])OP(=O)([O-])[O-])CC[C@@]1(C)[C@@H]2CCCC(C)(C)C2=CC[C@@H]1C
- H2O [water]: CHEBI:15377; formula H2O, charge 0; SMILES O
Right side:
- tuberculosinol: CHEBI:50387; formula C20H34O, charge 0; SMILES C/C(=C\CO)CC[C@@]1(C)[C@@H]2CCCC(C)(C)C2=CC[C@@H]1C
- diphosphate [diphosphate(3−)]: CHEBI:33019; formula HO7P2, charge -3; SMILES O=P([O-])([O-])OP(=O)([O-])O
Reaction SMILES (left to right): [H][C@@]12CCCC(C)(C)C1=CC[C@H](C)[C@@]2(C)CC/C(C)=C/COP(=O)([O-])OP(=O)([O-])[O-].[H]O[H]>>[H][C@@]12CCCC(C)(C)C1=CC[C@H](C)[C@@]2(C)CC/C(C)=C/CO.O=P([O-])([O-])OP(=O)([O-])O
Status: approved, chemically balanced.
Cross-references: MetaCyc RXN-9459; KEGG R09828

Enzymes curated in Swiss-Prot (2 proteins, 2 organisms):
- Mycobacterium tuberculosis (strain ATCC 25618 / H37Rv): Rv3378c, Tuberculosinyl adenosine transferase (P9WJ61; experimental; PMID:21228491, PMID:24475925)
- Mycobacterium tuberculosis (strain CDC 1551 / Oshkosh): MT3488, Tuberculosinyl adenosine transferase (P9WJ60; by similarity)

Literature: PMID:24475925, PMID:21290071, PMID:21228491
